FBP2 (fructose-1,6-bisphosphatase 2)
Signalling relations curated in SPIKE. Organism: Homo sapiens.

Interacts with: DISC1 (Y2H) [PMID 17043677]; CHD3 (IP) [PMID 16169070]; RAB14 (Y2H) [PMID 16189514]